Type: synthetic organic

Targets:
- histone deacetylase 1 [HDAC1] (inhibitor, inhibition; pIC50 8.1; human; PMID 16731764)
- histone deacetylase 3 [HDAC3] (inhibitor, inhibition; pIC50 8.1; human; PMID 16731764)

Ligand: abexinostat